Organism: Homo sapiens

Regulation collected from pathway and interaction resources:
1. MYC (Myc proto-oncogene protein) inhibits [this gene product] [SPIKE; PMID 17093053]
2. FOXP3 (Forkhead box protein P3) regulates transcription of [this gene product] [HTRIdb; PMID 20554955]

Intercellular roles and location: intracellular

Target: GPCPD1
Identifier: Q9NPB8
Protein name: Glycerophosphocholine phosphodiesterase GPCPD1